Reaction: L-glutamate(1-) (CHEBI:29985) => D-glutamate(1-) (CHEBI:29986)

Catalytic residues:
- Asp7 (Asp7 in PDB 1b73 chain A, CATH 3.40.50.1860): activator, electrostatic stabiliser, hydrogen bond acceptor, hydrogen bond donor, proton acceptor
- Ser8 (Ser8 in PDB 1b73 chain A, CATH 3.40.50.1860): electrostatic stabiliser, hydrogen bond donor, increase basicity
- Cys178 (Cys178 in PDB 1b73 chain A, CATH 3.40.50.1860): activator, hydrogen bond acceptor, proton acceptor, proton donor
- Cys70 (Cys70 in PDB 1b73 chain A, CATH 3.40.50.1860): activator, electrostatic stabiliser, hydrogen bond acceptor, hydrogen bond donor, proton acceptor, proton donor
- His180 (His180 in PDB 1b73 chain A, CATH 3.40.50.1860): electrostatic stabiliser, hydrogen bond donor
- Glu147 (Glu147 in PDB 1b73 chain A, CATH 3.40.50.1860): activator, electrostatic stabiliser, hydrogen bond acceptor, hydrogen bond donor, increase basicity, proton donor

Mechanism proposal 1 (rating 3 of 3): A two base mechanism is proposed where Cys70 and Cys178 are responsible for the deprotonation and protonation of the C-alpha atom of D-Glutamate, respectively. Cys70 deprotonates the C-alpha to form an enolate intermediate before Cys178 reprotonates on the opposite face to produce L-Glutamate. The carboxylates of Asp7 and Glu147 are also important in catalysis by assisting activation of the acid/base thiols.
Step 1. Asp7 deprotonates Cys70, activating it.
Step 2. Cys70 deprotonates the L-glutamate substrate, initiating a double bond rearrangement and forming the planar enolate.
Step 3. The enolate collapses, resulting in the deprotonation of Cys178, which is on the opposite side of Cys70. This forms the opposite isomer.
Step 4. Cys178 deprotonates Glu147B, activating the enzyme for the return reaction.
Chemical components: proton transfer, atom stereo change, assisted keto-enol tautomerisation, intermediate formation, native state of enzyme regenerated
References: (PMID:10331867); (PMID:10194325); (PMID:11371180); (PMID:19227983); (PMID:17286428); (PMID:16405345); (PMID:22984984); (PMID:18757813); (PMID:12213801)

The enzyme is glutamate racemase (EC 5.1.1.3), M-CSA entry 1. Reference protein: murI (P56868) of Aquifex pyrophilus.
Glutamate racemase is responsible for the synthesis of D-glutamate, an essential building block of peptidoglycan, found in bacterial cell walls where it provides structural integrity. Due to its uniqueness to bacteria, peptidoglycan, and enzymes involved in its biosynthesis, are targets for designing new antibacterial drugs. Peptidoglycan is formed from a repeating unit of a disaccharide, N-acetylglucosamine and N-acetylmuramic acid to which a small group of amino acids (L-alanine, D-alanine, D-glutamate and either lysine or diaminopimelic acid) are covalently attached. The presence of D-amino acids protects the cell wall from proteases which can only recognise the L-isomer.
